Ligand: WISP3
Organism: Homo sapiens

Receptors in cell-cell communication lists:
1. SCARB2 (Lysosome membrane protein 2): listed by NicheNet v1; predicted
2. SORL1 (Sortilin-related receptor): listed by NicheNet v1; predicted